Dissimilatory nitrate reduction, nitrate => ammonia
KEGG module M00530
Class: Pathway modules > Energy metabolism > Nitrogen metabolism

Reaction steps:
1) Nitrate => Nitrite. Nitrite + Acceptor + H2O <=> Nitrate + Reduced acceptor (R00798, EC 1.7.99.-); catalysed by nitrate reductase / nitrite oxidoreductase, alpha subunit (narG, narZ, K00370), nitrate reductase / nitrite oxidoreductase, beta subunit (narH, narY, K00371), nitrate reductase gamma subunit (narI, narV, K00374), nitrate reductase (cytochrome) (napA, K02567), nitrate reductase (cytochrome), electron transfer subunit (napB, K02568). Genes: E. coli narG, narZ, narH, narY, narI, narV, napA, napB. Alternatively: Nitrate + Hydroquinone <=> Nitrite + Quinone + H2O (R09497, EC 1.7.5.1); catalysed by nitrate reductase / nitrite oxidoreductase, alpha subunit (narG, narZ, K00370), nitrate reductase / nitrite oxidoreductase, beta subunit (narH, narY, K00371), nitrate reductase gamma subunit (narI, narV, K00374). Genes: E. coli narG, narZ, narH, narY, narI, narV. Alternatively: 2 Ferrocytochrome + Nitrate <=> 2 Ferricytochrome + Nitrite + H2O (R03071, EC 1.9.6.1); catalysed by nitrate reductase (cytochrome) (napA, K02567). Genes: E. coli napA.
2) Nitrite => Ammonia. Ammonia + 3 NAD+ + 2 H2O <=> Nitrite + 3 NADH + 3 H+ (R00787, EC 1.7.1.15, 1.7.1.4); catalysed by nitrite reductase (NADH) large subunit (nirB, K00362), nitrite reductase (NADH) small subunit (nirD, K00363). Genes: E. coli nirB, nirD. Alternatively: Ammonia + 2 H2O + 6 Ferricytochrome c <=> Nitrite + 6 Ferrocytochrome c + 6 H+ (R05712, EC 1.7.2.2); catalysed by nitrite reductase (cytochrome c-552) (nrfA, K03385), cytochrome c nitrite reductase small subunit (nrfH, K15876). Genes: E. coli nrfA.

Required orthologs, block by block:
1) [complex of nitrate reductase / nitrite oxidoreductase, alpha subunit (narG, narZ, K00370) + nitrate reductase / nitrite oxidoreductase, beta subunit (narH, narY, K00371) + nitrate reductase gamma subunit (narI, narV, K00374)] or [complex of nitrate reductase (cytochrome) (napA, K02567) + nitrate reductase (cytochrome), electron transfer subunit (napB, K02568)]
2) [complex of nitrite reductase (NADH) large subunit (nirB, K00362) + nitrite reductase (NADH) small subunit (nirD, K00363)] or [complex of nitrite reductase (cytochrome c-552) (nrfA, K03385) + cytochrome c nitrite reductase small subunit (nrfH, K15876)]

Logical definition:
((K00370+K00371+K00374),(K02567+K02568)) ((K00362+K00363),(K03385+K15876))

Organisms with the complete set:
* 1641 genomes: Bacteria 1618, Other 23
* Including Escherichia coli K-12 MG1655

Pathways:
* Nitrogen metabolism (map00910)
* Metabolic pathways (map01100)
* Microbial metabolism in diverse environments (map01120)
* Nitrogen cycle (map01310)

Comment:
* Dissimilatory nitrate reduction to ammonium (DNRA)

References:
* Stolz JF and Basu P. Evolution of nitrate reductase: molecular and structural variations on a common function.
